# FMN regulon

Organism: Pelobacter propionicus DSM 2379
Source: RegPrecise 3
Regulator type: RNA regulatory element
Size: 1 genes in 1 operons
Method: comparative genomics reconstruction; positions are relative to the first gene's start codon

Regulated operons:
Operon Ppro_0312
  Element: CTTATTCTCAGGGCG... at -265 (score 112.3)
  Ppro_0312: 3,4-dihydroxy-2-butanone 4-phosphate synthase

Biological process: Riboflavin biosynthesis
Effector: Flavin mononucleotide
Regulator family: RF00050
Regulog: FMN - Desulfuromonadales
